An enzyme

Reaction:
- [E2 ubiquitin-conjugating enzyme]-S-ubiquitinyl-L-cysteine + [acceptor protein]-L-cysteine = [E2 ubiquitin-conjugating enzyme]-L-cysteine + [acceptor protein]-S-ubiquitinyl-L-cysteine

Substrates:
- [E2 ubiquitin-conjugating enzyme]-S-ubiquitinyl-L-cysteine; [acceptor protein]-L-cysteine

Products:
- [E2 ubiquitin-conjugating enzyme]-L-cysteine; [acceptor protein]-S-ubiquitinyl-L-cysteine

Name of this enzyme: RING-type E3 ubiquitin transferase (cysteine targeting)
EC 2.3.2.36
Class: Transferases > Acyltransferases > Aminoacyltransferases
Systematic name: [E2 ubiquitin-conjugating enzyme]-S-ubiquitinyl-L-cysteine:[acceptor protein] ubiquitin transferase (thioester bond-froming; RING-type)
Also called: RING E3 ligase (misleading)

Comment:
- This relatively rare subpopulation of RING-type E3 ubiquitin transferases (cf. EC 2.3.2.27), found in mammals and herpes viruses, can transfer ubiquitin to a cysteine residue in target proteins. Additional ubiquitin molecules are polymerized on top of the initial ubiquitin molecule by formation of an isopeptide linkage with lysine48 in the pre-attached ubiquitin [2].

Orthologs:
- E3 ubiquitin-protein ligase AMFR (AMFR, GP78, K10636): human AMFR; Arabidopsis RIN2, RIN3
- KSHV E3 ubiquitin-protein ligase MIR2 (MIR2, K5, K21666)
- peroxin-2 (PEX2, PXMP3, K06664): human PEX2; budding yeast PEX2; Arabidopsis TED3
- KSHV E3 ubiquitin-protein ligase MIR1 (MIR1, K3, K21665)
- Rhadinovirus E3 ubiquitin-protein ligase MIR1 (K3, K26515)

History:
- EC 2.3.2.36 created 2020

References:
- Cadwell K and Coscoy L. Ubiquitination on nonlysine residues by a viral E3 ubiquitin ligase. Science 309:127-30 (2005) PMID:15994556
- Wang YJ et al. Cholesterol and fatty acids regulate cysteine ubiquitylation of ACAT2 through competitive oxidation. Nat Cell Biol 19:808-819 (2017) PMID:28604676
- Zhou ZS et al. Competitive oxidation and ubiquitylation on the evolutionarily conserved cysteine confer tissue-specific stabilization of Insig-2. Nat Commun 11:379 (2020) PMID:31953408
